A biosynthetic gene cluster
Organism: Planktothrix agardhii NIVA-CYA 126/8 (NCBI taxon 388467)
Biosynthetic class: NRPS, Type I
Locus: EF672686.1
Annotation: completeness unknown, quality questionable.

Genes, in cluster order
- apnA (ABV79985.1): ApnA. predicted role: biosynthetic; domain order AMP-binding - PCP - Condensation_LCL - AMP-binding - PCP - Epimerization - TIGR01720 - NRPS-COM_Cterm
- apnB (ABV79986.1): ApnB. predicted role: biosynthetic; domain order NRPS-COM_Nterm - Condensation_DCL - AMP-binding - PCP
- apnC (ABV79987.1): ApnC. predicted role: biosynthetic; domain order Condensation_LCL - AMP-binding - PCP - Condensation_LCL - AMP-binding - nMT - PCP
- apnD (ABV79988.1): ApnD. predicted role: biosynthetic; domain order Condensation_LCL - AMP-binding - PCP - Thioesterase
- apnE (ABV79989.1): ApnE. predicted role: transport

Assembly line
Modules named Unk have no recorded position, so they may be out of order or listed twice.
Module Unk01 on apnA (NRPS type1): adenylation selecting arginine, tyrosine [ATP-PPi exchange assay; Sequence-based prediction]
Module Unk02 on apnA (NRPS type1): adenylation selecting lysine [Sequence-based prediction; Homology]
Module Unk03 on apnB (NRPS type1): adenylation selecting valine, isoleucine [Sequence-based prediction; Homology]
Module Unk04 on apnC (NRPS type1): adenylation selecting homotyrosine [Sequence-based prediction; Homology]
Module Unk05 on apnC (NRPS type1): adenylation selecting homotyrosine, alanine [Sequence-based prediction; Homology]
Module Unk06 on apnD (NRPS type1): adenylation selecting isoleucine, phenylalanine [Sequence-based prediction; Homology]

References: PMID 21622740

This cluster makes anabaenopeptin 908, anabaenopeptin 915 (MIBiG BGC0000301).

Compounds
- anabaenopeptin 908: C45H68N10O10, 908.5120 Da; SMILES CC[C@@H]([C@H]1C(NCCCC[C@@H](NC(N[C@H](C(O)=O)CCCNC(N)=N)=O)C(N[C@@H](C(C)C)C(N[C@@H](CCC2=CC=C(O)C=C2)C(N(C)[C@@H](CCC3=CC=C(O)C=C3)C(N1)=O)=O)=O)=O)=O)C; bioactivity: inhibitor
- anabaenopeptin 915: C48H65N7O11, 915.4742 Da; SMILES CC[C@H](C)[C@H]1C(=O)NCCCC[C@H](C(=O)N[C@H](C(=O)N[C@H](C(=O)N([C@H](C(=O)N1)CCC2=CC=C(C=C2)O)C)CCC3=CC=C(C=C3)O)C(C)C)NC(=O)N[C@@H](CC4=CC=C(C=C4)O)C(=O)O; bioactivity: inhibitor; database ids npatlas:NPA06610